Compound: Gastrin-17
KEGG compound C16113
Also called: Little gastrin; Heptadecapeptide gastrin

[Properties]
  Sequence: Glp Gly Pro Trp Leu Glu Glu Glu Glu Glu Ala Tyr Gly Trp Met Asp Phe-NH2
  Type: Peptide
  Organism: Homo sapiens

[Classification]
  Compounds with biological roles > Hormones and transmitters > Peptide hormones > Gastrin
  Bioactive peptides > Non-endocrine glands secretion peptides > Gut peptide

[Cross-references]
  CAS: 60748-06-3
  PubChem: 47205423
  ChEBI: 75441
  NIKKAJI: J241.248I
